Organism: Homo sapiens

Complexes listed under this subunit:
- [this subunit] x6 [PDB; PDB:4frw, PDB:4jjh]

Subunit: NECTIN4